Organism: Bacillus subtilis 168
Source: SubtiWiki

Genes in order:
1. hxlA (BSU_03460): 3-hexulose-6-phosphate synthase
2. hxlB (BSU_03450): 6-phospho-3-hexuloisomerase

Activated by: hxlR

Operon: hxlA to hxlB operon
